# geranylgeranylglycerol-phosphate geranylgeranyltransferase
KEGG ortholog K17105
EC: 2.5.1.42

## Reactions catalysed
* Geranylgeranyl diphosphate + 3-(O-Geranylgeranyl)-sn-glycerol 1-phosphate <=> Diphosphate + 2,3-Bis-(O-geranylgeranyl)-sn-glycerol 1-phosphate (R04520)

## Pathways
* Glycerophospholipid metabolism (map00564)
* Biosynthesis of secondary metabolites (map01110)

## Functional classification
* Enzymes > 2. Transferases > 2.5  Transferring alkyl or aryl groups, other than methyl groups > 2.5.1  Transferring alkyl or aryl groups, other than methyl groups (only sub-subclass identified to date) > 2.5.1.42  geranylgeranylglycerol-phosphate geranylgeranyltransferase

## Cross-references
* COG: COG0382
* GO: 0047295

## References
* Hemmi H et al. (S)-2,3-Di-O-geranylgeranylglyceryl phosphate synthase from the thermoacidophilic archaeon Sulfolobus solfataricus. Molecular cloning and characterization of a membrane-intrinsic prenyltransferase involved in the biosynthesis of archaeal ether-linked membrane lipids. J Biol Chem 279:50197-203 (2004) doi:10.1074/jbc.M409207200
